Candidate Homo sapiens genes, from OCR of the figure and alias matching: GAL, GALP, SGTA, SUGT1, ECD, PPFIBP1, SGTB, RHAG, DHX9

Caption: Biosynthesis of steroidal glycoalkaloid. (A) Proposed biosynthetic pathway of prashantoside A and habrochaitoside A in tomato and α- and β-solamarine in potato. (B–C) Possible reaction mechanisms of the Fe/2OG enzymes DPS-st (B) and GAME34 (C) catalyzed reactions
Paper: Discovery
of Noncanonical Iron and 2-Oxoglutarate
Dependent Enzymes Involved in C–C and C–N Bond Formation
in Biosynthetic Pathways. Yaoyao Shen, et al. ACS Bio Med Chem Au. 2025 Apr 16;5(2). PMC12006828, F18
Pathway figure: Biosynthesis of steroidal glycoalkaloid
